Category: Keratinocytes
Organism: Homo sapiens
Source: Exocarta, tissue

Members (185):
A2M, ACO1, ACTA2, ACTB, ACTG1, ACTN1, ACTN4, ACTR2, ACTR3, AGRN, ALDH1A1, ALDOA, ANXA1, ANXA2, APOBEC3A, APOE, APP, APRT, AREG, ARPC4, ATP5F1B, BCAM, C3, CALR, CAPZA1, CBR1, CCN1, CCT8, CD109, CD44, CDH1, CFB, CFI, CFL1, CLSTN1, CLU, CTSB, CTSD, CTSL, CTSV, DSTN, ECM1, EEF1A1, EEF2, EGFR, EHHADH, ENO1, EZR, FASN, FAT1
FBLN1, FBLN2, FGFBP1, FLNA, FLNB, FN1, FST, GABPA, GAPDH, GM2A, GNPDA2, GOT1, GPC1, GSN, GSTM1, H4C4, HLA-A, HSP90B1, HSPA1A, HSPA1B, HSPA8, HSPB1, HTRA1, IGFBP7, IGFL1, ILDR1, INHBA, ITGA6, IVL, JAG1, KLK10, KLK11, KLK5, KLK7, KLK8, KRT1, KRT10, KRT13, KRT14, KRT16, KRT2, KRT5, KRT6A, KRT9, KRTDAP, LAMA3, LAMA5, LAMB1, LAMB3, LAMC1
LAMP2, LAP3, LDHB, LGALS3BP, LGALS7B, LTF, MAPK3, MMP1, MMP9, MSN, NPEPPS, PFN1, PGAM1, PGD, PGK1, PKM, PLAU, PLD3, PLS3, PLTP, PPIA, PPIB, PRDX2, PRDX4, PRMT1, PSMA1, PSMA2, PSMA3, PSMA4, PSMA5, PSMA6, PSMA7, PSMB3, PSMB4, PSMB5, PSMB6, PSMC6, PTGFRN, PTPRK, PXDN, QSOX1, RAB14, RAB37, RAB3B, RAB4A, RDX, RHOA, RPL12, RPL18, RPS16
S100A6, SDC4, SEMA3C, SEMA3F, SERPINB5, SERPINE1, SERPING1, SERPINH1, SFN, SPINK5, SULF2, TACSTD2, TF, TGFBI, THBS2, THSD1, TIMP1, TKT, TLN1, TNC, TPI1, TPM1, TPM2, TUBA4A, TUBA8, UBA1, UGP2, USP14, VCP, YWHAB, YWHAE, YWHAG, YWHAH, YWHAQ, YWHAZ